Organism: Rattus norvegicus
Assembly: Homodimer

Components:
pyridoxal 5'-phosphate (CHEBI:18405), 2 copies
Gad1 (Glutamate decarboxylase 1, UniProt P18088), 2 copies

EC: 4.1.1.15
Evidence: biological system reconstruction evidence based on orthology evidence used in manual assertion (ECO:0005544)
References: PMID 20636380

Complex: Glutamate decarboxylase 1 complex
Complex Portal accession: CPX-3066
Also called: glutamic acid decarboxylase 1; GAD67 complex; DCE1 complex

An essential enzyme that catalyzes the production of the inhibitory neurotransmitter GABA (gamma-aminobutyric acid, CHEBI:16865) from glutamate (CHEBI:16015) and controls fundamental processes such as neurogenesis, synaptogenesis, movement and tissue development, and protection against neural injury. Involved in intermediary metabolism, participating in the GABA shunt, which bypasses two steps of the TCA cycle. Approximately 80% of GAD1 exists in the active holo form (bound to the PLP cofactor) and is responsible for production of a basal pool of GABA.

Properties: GAD1 is soluble and usually found in the cytosol but can also associate with membranes, both as this homodimer as well as a heterodimer with GAD2 (CPX-3063).

Gene Ontology: glutamate decarboxylation to succinate (GO:0006540); protein-pyridoxal-5-phosphate linkage (GO:0018352); gamma-aminobutyric acid biosynthetic process (GO:0009449); gamma-aminobutyric acid secretion, neurotransmission (GO:0061534); negative regulation of synaptic transmission, GABAergic (GO:0032229); glutamate decarboxylase complex (GO:1902793); glutamate binding (GO:0016595); neurotransmitter biosynthetic process (GO:0042136)